Model Exported from COBRA Toolbox (BioModels MODEL2408040004): Valine, leucine and isoleucine degradation
Organism: an unnamed organism
7 reactions and 2 genes.

reaction | equation | compartment | EC | gene rule | PMID
VLI6 | L-Glutamate + 3-Methyl-2-oxopentanoate => L-Isoleucine + 2-Oxoglutarate | cytoplasm | 2.6.1.42 | COBRAProtein187 [MELS_0586] | -
VLI10 | L-Glutamate + 3-Methyl-2-oxobutanoate <=> L-Valine + 2-Oxoglutarate | cytoplasm | 2.6.1.42 | COBRAProtein187 [MELS_0586] | -
VLI15 | L-Glutamate + 4-Methyl-2-oxopentanoate <=> L-Leucine + 2-Oxoglutarate | cytoplasm | 2.6.1.42 | COBRAProtein187 [MELS_0586] | -
VLI11 | 2S-2-Isopropylmalate => H2O + 2-Isopropylmaleate | cytoplasm | 4.2.1.33 | - | -
VLI12 | H2O + 2-Isopropylmaleate => 2R,3S-3-Isopropylmalate | cytoplasm | 4.2.1.33 | - | -
VLI13 | NAD+ + 2R,3S-3-Isopropylmalate => Hydron + NADH + 2S-2-Isopropyl-3-oxosuccinate | cytoplasm | 1.1.1.85 | COBRAProtein190 [MELS_1522] | -
VLI14 | 2S-2-Isopropyl-3-oxosuccinate => CO2 + 4-Methyl-2-oxopentanoate | cytoplasm | - | - | -

Genes: COBRAProtein187, COBRAProtein190